Darunavir Action Pathway (PW127509)

Organism: Homo sapiens
Category: Drug Action

Compounds and other labels in the diagram
Darunavir; Inhibition; Magnesium; Protein; Reverse Transcriptase

Summary
Darunavir is a HIV protease inhibitor used in the treatment of human immunodeficiency virus (HIV) infection with other HIV protease inhibitor drugs in patients with history of prior antiretroviral therapies. The HIV virus binds and penetrates the host cell. Viral RNA is transcribed into viral DNA via reverse transcriptase. Viral DNA enters the host nucleus and is integrated into the host DNA via integrase. The DNA is then transcribed, creating viral mRNA. Viral mRNA is translater into the gag-pol polyprotein. HIV protease is synthesized as part of the Gag-pol polyprotein, where Gag encodes for the capsid and matrix protein to form the outer protein shell, and Pol encodes for the reverse transcriptase and integrase protein to synthesize and incorporate its genome into host cells. HIV-1 protease cleaves the Gag-pol polyprotein into 66 molecular species, including HIV-1 protease, integrase, and reverse transcriptase. Darunavir inhibits HIV-1 protease. This inhibition prevents the HIV virion from fully maturing and becoming infective. Using the lipid bilayer of the host cell, a virus is formed and released. The inhibition of HIV-1 protease prevents the necessary molecular species from forming, therefore preventing maturation and activation of viral particles. This forms immature, non-infectious viral particles, therefore, Darunavir prevents the virus from reproducing.

References
PMID 23754941, PMID 34861941, PMID 18389894, PMID 19209258, PMID 17635930, PMID 15917527, PMID 17928344, PMID 17900913, PMID 17696515, PMID 16480273, PMID 9297727